Peptide-L-methionine (cpd12237) in ModelSEED biochemistry

formula C6H10N2O2R2S, charge 0, mass 176.0; SMILES *NC(=O)[C@H](CCSC)NC(*)=O

KEGG C03023

Consumed in:
- H2O + trdox + Peptide-L-methionine <=> trdrd + Peptide-L-methionine (S)-S-oxide (rxn06595, EC 1.8.4.11)
- H2O + trdox + Peptide-L-methionine <=> trdrd + Peptide-L-methionine (R)-S-oxide (rxn07438, EC 1.8.4.12)